EC 4.2.3.196: dolabradiene synthase (BRENDA)
MetaCyc pathways: dolabralexins biosynthesis

Mafu, S.; Ding, Y.; Murphy, K.M.; Yaacoobi, O.; Addison, J.B.; Wang, Q.; Shen, Z.; Briggs, S.P.; Bohlmann, J.; Castro-Falcon, G.; Hughes, C.C.; Betsiashvili, M.; Huffaker, A.; Schmelz, E.A.; Zerbe, P. Discovery, biosynthesis and stress-related accumulation of dolabradiene-derived defenses in maize (2018), Plant Physiol., 176, 2677-2690 .
Organisms: Zea mays
Protein: A0A3L6GCD0
Natural substrates and products: ent-copalyl diphosphate -> dolabradiene + diphosphate (the enzyme is involved in the biosynthesis of dolabralexins (type of antifungal phytoalexins))
Substrates and products: ent-copalyl diphosphate -> dolabradiene + diphosphate
Function: metabolism (the enzyme is involved in the biosynthesis of dolabralexins (type of antifungal phytoalexins))
Expression: up-regulated (expression is induced by oxidative stress); up-regulated (transcript accumulation is up-regulated in response to elicitation with the fungal pathogens Fusarium verticillioides and Fusarium graminearum)
Source tissue: root
Cloning: expression in Escherichia coli BL21DE3-C41 cells
Names used: KSL4